Data on one enzyme class from the literature (BRENDA) (part 3 of 6)
Reaction: 2 R'-SH +
Natural substrates and products in Seriola lalandi: 2 thioredoxin + ROOH -> thioredoxin disulfide + H2O + ROH [Loo 2010]; shorter versions of the enzyme, Prx231 and Prx197, both exhibit thioredoxin-dependent peroxidase activity, whereas fill-length Prx264 does not [Loo 2010]
Substrates and products in Seriola lalandi: 2 thioredoxin + cumene hydroperoxide -> thioredoxin disulfide + H2O + 2-phenylpropan-2-ol [Loo 2010]; 2 thioredoxin + H2O2 -> thioredoxin disulfide + 2 H2O [Loo 2010]; 2 thioredoxin + t-butyl hydroperoxide -> thioredoxin disulfide + H2O + t-butanol [Loo 2010]; both active forms of the enzyme displayed a single-displacement reaction mechanism and typical saturable Michaelis-Menten type kinetics [Loo 2010]
KM in Seriola lalandi: both active forms of the enzyme displayed a single-displacement reaction mechanism and typical saturable Michaelis-Menten type kinetics [Loo 2010]; 0.00098 mM for H2O2 (pH 7.0, temperature not specified in the publication, Prx231) [Loo 2010]; 0.0032 mM for H2O2 (pH 7.0, temperature not specified in the publication, Prx197) [Loo 2010]; 0.152 mM for cumene hydroperoxide (pH 7.0, temperature not specified in the publication, Prx231) [Loo 2010]; 0.18 mM for t-butyl hydroperoxide (pH 7.0, temperature not specified in the publication, Prx231) [Loo 2010]; 0.191 mM for cumene hydroperoxide (pH 7.0, temperature not specified in the publication, Prx197) [Loo 2010]; 0.193 mM for t-butyl hydroperoxide (pH 7.0, temperature not specified in the publication, Prx197) [Loo 2010]
kcat in Seriola lalandi: 3.2 s-1 for t-butyl hydroperoxide (pH 7.0, temperature not specified in the publication, Prx197) [Loo 2010]; 7.3 s-1 for cumene hydroperoxide (pH 7.0, temperature not specified in the publication, Prx197) [Loo 2010]; 10.4 s-1 for t-butyl hydroperoxide (pH 7.0, temperature not specified in the publication, Prx231) [Loo 2010]; 15.2 s-1 for cumene hydroperoxide (pH 7.0, temperature not specified in the publication, Prx231) [Loo 2010]; 22.3 s-1 for H2O2 (pH 7.0, temperature not specified in the publication, Prx197) [Loo 2010]; 24.6 s-1 for H2O2 (pH 7.0, temperature not specified in the publication, Prx231) [Loo 2010]
kcat/KM in Seriola lalandi: 50 mM-1 s-1 for cumene hydroperoxide (pH 7.0, temperature not specified in the publication, Prx231) [Loo 2010]; 160 mM-1 s-1 for t-butyl hydroperoxide (pH 7.0, temperature not specified in the publication, Prx197) [Loo 2010]; 380 mM-1 s-1 for cumene hydroperoxide (pH 7.0, temperature not specified in the publication, Prx197) [Loo 2010]; 580 mM-1 s-1 for t-butyl hydroperoxide (pH 7.0, temperature not specified in the publication, Prx231) [Loo 2010]; 710 mM-1 s-1 for H2O2 (pH 7.0, temperature not specified in the publication, Prx197) [Loo 2010]; 2500 mM-1 s-1 for H2O2 (pH 7.0, temperature not specified in the publication, Prx231) [Loo 2010]
Variants in Seriola lalandi: construction of shorter versions of the enzyme, Prx231 and Prx197, both exhibit thioredoxin-dependent peroxidase activity, whereas fill-length Prx264 does not [Loo 2010]
Cloning in Seriola lalandi: gene prx4, DNA and amino acid sequence determination and analysis, sequence comparison, phylogenetic analysis, expression of enzyme versions PRX264, Prx231, and Prx197 in Escherichia coli strain BL21(DE3) [Loo 2010]
Purification in Seriola lalandi: recombinant enzyme versions PRX264, Prx231, and Prx197 from Escherichia coli strain BL21(DE3) [Loo 2010]
Substrates and products in Xylella fastidiosa: 2 thioredoxin + cumene hydroperoxide -> thioredoxin disulfide + H2O + 2-phenylpropan-2-ol [Horta 2010]; 2 thioredoxin + H2O2 -> thioredoxin disulfide + 2 H2O [Horta 2010]; 2 thioredoxin + t-butyl hydroperoxide -> thioredoxin disulfide + H2O + t-butanol [Horta 2010]; Cys83 is the resolving cysteine of XfPrxQ [Horta 2010]
KM in Xylella fastidiosa: 0.033 mM for H2O2 (pH 7.4, 37°C, recombinant enzyme) [Horta 2010]; 0.037 mM for cumene hydroperoxide (pH 7.4, 37°C, recombinant enzyme) [Horta 2010]; 0.072 mM for t-butyl hydroperoxide (pH 7.4, 37°C, recombinant enzyme) [Horta 2010]
kcat in Xylella fastidiosa: 0.41 s-1 for cumene hydroperoxide (pH 7.4, 37°C, recombinant enzyme) [Horta 2010]; 1.1 s-1 for H2O2 (pH 7.4, 37°C, recombinant enzyme) [Horta 2010]; 2 s-1 for t-butyl hydroperoxide (pH 7.4, 37°C, recombinant enzyme) [Horta 2010]
kcat/KM in Xylella fastidiosa: 1.49 mM-1 s-1 for cumene hydroperoxide (pH 7.4, 37°C, recombinant enzyme) [Horta 2010]; 33.5 mM-1 s-1 for H2O2 (pH 7.4, 37°C, recombinant enzyme) [Horta 2010]; 53.4 mM-1 s-1 for t-butyl hydroperoxide (pH 7.4, 37°C, recombinant enzyme) [Horta 2010]
Specific activity in Xylella fastidiosa: 0.67 µmol/min/mg (pH 7.4, 37°C, recombinant enzyme, substarte t-butyl hydroperoxide) [Horta 2010]; 1.49 µmol/min/mg (pH 7.4, 37°C, recombinant enzyme, substrate cumene hydroperoxide) [Horta 2010]; 1.76 µmol/min/mg (pH 7.4, 37°C, recombinant enzyme, substrate H2O2) [Horta 2010]
Function in Xylella fastidiosa: physiological function (to survive under oxidative stress imposed by the host, microorganisms express antioxidant proteins, including cysteine-based peroxidases named peroxiredoxins) [Horta 2010]
Variants in Xylella fastidiosa: C101S (site-directed mutagenesis, structure comparison to the wild-type enzyme) [Horta 2010]; C23S (site-directed mutagenesis, structure comparison to the wild-type enzyme) [Horta 2010]; C47S (site-directed mutagenesis, structure comparison to the wild-type enzyme) [Horta 2010]; C83S (site-directed mutagenesis, structure comparison to the wild-type enzyme, dimedone likely inactivated the XfPrxQ C83S protein because sulfenic acids persist long enough to react with dimedone only in the absence of Cys83) [Horta 2010]
Subunits in Xylella fastidiosa: x * 17813, sequence calculation [Horta 2010]; primary structure and peptide mapping for detection of the disulfide-containing peptide, using chemical modification and tryptic digestion with HPLC-ESI-MS analyses, overview. Conformational analysis of XfPrxQ, modelling, overview [Horta 2010]
Molecular weight in Xylella fastidiosa: 17813 Da (x * 17813, sequence calculation) [Horta 2010]
pH optimum in Xylella fastidiosa: 7.4 (assay at) [Horta 2010]
Temperature optimum in Xylella fastidiosa: 37 °C (assay at) [Horta 2010]
Crystal structure in Xylella fastidiosa: purified recombinant PrxQ C47S, sitting drop vapor diffusion method, 5-15 mg/ml protein in 5 mM sodium citrate, pH 5.0, and 10 mM DTT, are mixed with reservoir solution containing 0.1 M HEPES-HCl, pH 7.5, and 20% PEG 8000 at 20°C, X-ray diffraction structure determination and analysis [Horta 2010]
Cloning in Xylella fastidiosa: gene prxq, expression of wild-type and mutant PrxQs in Escherichia coli strain BL21(DE3) [Horta 2010]
Substrates and products in Trichoderma reesei: 2 thioredoxin + H2O2 -> thioredoxin disulfide + 2 H2O [Adriani 2021]; 2 thioredoxin + tert-butyl hydroperoxide -> thioredoxin disulfide + H2O + tert-butyl alcohol [Adriani 2021]; H2O2 + pyrogallol -> ? [Adriani 2021]; H2O2 + reduced thioredoxin -> oxidized thioredoxin + H2O (highest activity) [Adriani 2021]; no activity with glutathione [Adriani 2021]; tert-butyl hydroperoxide + reduced thioredoxin -> tert-butanol + oxidized thioredoxin + H2O [Adriani 2021]
KM in Trichoderma reesei: 1.6 mM for H2O2 (at pH 7.2 and 30°C) [Adriani 2021]; 11.7 mM for H2O2 (pH 8, 25°C) [Adriani 2021]
kcat in Trichoderma reesei: 19 s-1 for H2O2 (pH 8, 25°C) [Adriani 2021]; 19 s-1 for H2O2 (at pH 7.2 and 30°C) [Adriani 2021]
kcat/KM in Trichoderma reesei: 1.6 mM-1 s-1 for H2O2 (pH 8, 25°C) [Adriani 2021]; 11.7 mM-1 s-1 for H2O2 (at pH 7.2 and 30°C) [Adriani 2021]
Specific activity in Trichoderma reesei: 12.5 µmol/min/mg (substrate tert-butyl hydroperoxide, pH 8, 25°C) [Adriani 2021]; 28 µmol/min/mg (substrate H2O2, pH 8, 25°C) [Adriani 2021]
Subunits in Trichoderma reesei: x * 19500, calculated from sequence [Adriani 2021]; homodimer (2 * 19500, calculated from amino acid sequence) [Adriani 2021]
pH optimum in Trichoderma reesei: 9-12 (broad) [Adriani 2021]; 10 [Adriani 2021]
pH range in Trichoderma reesei: 9-12 (the enzyme shows best activity between pH 9.0 and 12.0) [Adriani 2021]
pI in Trichoderma reesei: 5.6 (calculated from amino acid sequence) [Adriani 2021]; 5.6 (calculated from sequence) [Adriani 2021]
Thermal stability in Trichoderma reesei: 80 °C (half-life 36 min) [Adriani 2021]; 80 °C (half-life of 36 min at 80°C) [Adriani 2021]
Crystal structure in Trichoderma reesei: hanging drop vapor diffusion method, using 30% (w/v) PEG 400, 200 mM MgCl2, and 100 mM HEPES pH 7.5 [Adriani 2021]; structure in a reduced state and non-catalytic conformation. The overall fold is similar to the other phospholipid-hydroperoxide glutathione peroxidases [Adriani 2021]
Cloning in Trichoderma reesei: expressed in Escherichia coli BL21(DE3) cells [Adriani 2021]
Purification in Trichoderma reesei: Sepharose column chromatography, and Superdex 200 gel filtration [Adriani 2021]
Substrates and products in Brassica napus: H2O2 + reduced thioredoxin -> H2O + oxidized thioredoxin [Aran 2008]; enzyme has dual functions as peroxidase and as a molecular chaperone. Presence prevents aggregation of malate dehydrogenase as a molecular chaperone [Kim 2012]
Cofactors in Brassica napus: thioredoxin [Aran 2008]
Inhibitors (-) in Brassica napus: ADP (inhibitory at 2 mM) [Aran 2008]; AMP (inhibitory at 2 mM) [Aran 2008]; ATP (3 mM ATP in concert with Mg2+, Ca2+, Mn2+, or Zn2+ lowers the peroxidase activity in a dose-dependent manner) [Aran 2008]; Ca2+ (92% inhibition at 2 mM, in the presence of 3 mM ATP) [Aran 2008]; Mg2+ (in the presence of 2 mM Mg2+, the rate of H2O2 removal is inhibited by 60%, 5% and 5% when it is assayed with 2 mM ADP, AMP or phosphate, respectively, total inactivation of 2-Cys Prx is caused by incubation with 3 mM ATP and 3 mM Mg2+) [Aran 2008]; Mn2+ (85% 92% inhibition at 2 mM, in the presence of 3 mM ATP) [Aran 2008]; phosphate (inhibitory at 2 mM) [Aran 2008]; Zn2+ (65% inhibition at 2 mM, in the presence of 3 mM ATP) [Aran 2008]
Localisation in Brassica napus: cytoplasm [Kim 2012]; nucleoplasm [Kim 2012]
Source tissue in Brassica napus: seed [Aran 2008]; seed (transcript level is abundant at the seed stage, but rapidly decreases after imbibitions) [Kim 2012]
Post-translational modification in Brassica napus: phosphoprotein (ATP facilitates the autophosphorylation of 2-Cys Prx when the protein is successively reduced with thiol-bearing compounds and oxidized with hydroperoxides or quinones) [Aran 2008]
Variants in Brassica napus: C53S (autophosphorylation of C53S 2-Cys Prx does not require successive incubation with dithiothreitol and the hydroperoxide but is extremely sensitive to the addition of dithiothreitol) [Aran 2008]; W179F (neither the basal nor the ATP-inhibited peroxidase activities are appreciably different from wild type 2-Cys Prx) [Aran 2008]; Y166F (autophosphorylation is similar to wild-type 2-Cys Prx) [Aran 2008]
Subunits in Brassica napus: decamer (10 * 26000, gel filtration) [Aran 2008]
Molecular weight in Brassica napus: 26000 Da (10 * 26000, gel filtration) [Aran 2008]; 260000 Da (gel filtration) [Aran 2008]
Cloning in Brassica napus: expressed in Escherichia coli JM109 cells [Aran 2008]
Purification in Brassica napus: Ni2+-iminodiacetate-Sepharose column chromatography [Aran 2008]
Substrates and products in Aeropyrum pernix: 2 thioredoxin + H2O2 -> thioredoxin disulfide + 2 H2O [Jeon S.J.; Ishikawa 2003]
KM in Aeropyrum pernix: 0.072 mM for H2O2 (pH 7.0, 80°C, wild-type enzyme) [Jeon S.J.; Ishikawa 2003]; 0.209 mM for H2O2 (pH 7.0, 80°C, C207S mutant enzyme) [Jeon S.J.; Ishikawa 2003]
Expression in Aeropyrum pernix: up-regulated (induced as a cellular adaptation in response to the addition of exogenous H2O2) [Jeon S.J.; Ishikawa 2003]
Variants in Aeropyrum pernix: C207S (the C207S mutant protein is crystallized by the hanging-drop vapour-diffusion method) [Nakamura 2005]; C207S (like the wild-type enzyme the mutant enzyme exists as a hexadecamer, DTT treatment has no effect on their quaternary structure. Peroxidase activity is less effective than the wild type activity) [Jeon S.J.; Ishikawa 2003]; C207S/C213S (forms a toroid-shaped structure. The size and shapes of the top view are similar to those of the wild type. The octameric form of C207S/C213S mutant dissociates into monomer in the presence of 10 mM DTT. Peroxidase activity is similar to wilde type activity) [Jeon S.J.; Ishikawa 2003]; C213S (like the wild-type enzyme the mutant enzyme exists as a hexadecamer, DTT treatment has no effect on their quaternary structure. No peroxidase activity) [Jeon S.J.; Ishikawa 2003]; C50S (no toroid shaped particles are observed, DTT treatment has no effect on their quaternary structure. No peroxidase activity) [Jeon S.J.; Ishikawa 2003]; C50S/C207S (no toroid shaped particles are observed, DTT treatment has no effect on their quaternary structure. No peroxidase activity) [Jeon S.J.; Ishikawa 2003]; C50S/C213S (mutant enzyme only exists in the monomeric form. No peroxidase activity) [Jeon S.J.; Ishikawa 2003]; mutagenesis studies suggest that the sulfhydryl group of Cys50 is the site of oxidation by peroxide and that oxidized Cys50 reacts with the sulfhydryl group of Cys213 of another subunit to form an intermolecular disulfide bond. Mutants lacking either Cys50 or Cys213 show no thioredoxin peroxidase activity, whereas the mutant lacking Cys207 has a thioredoxin peroxidase activity [Jeon S.J.; Ishikawa 2003]
Subunits in Aeropyrum pernix: Prx is a toroid-shaped pentamer of homodimers, or an (alpha2)5 decamer [Mizohata 2005]; hexadecamer (composed of two identical octamers, 2-fold toroid-shaped structure with outer and inner diameters of 14 and 6 nm, respectively. Although oligomerization of individual subunits does not take place through an intersubunit-disulfide linkage involving Cys50 and Cys213, Cys50 is essential for the formation of the hexadecamer) [Jeon S.J.; Ishikawa 2003]
pH optimum in Aeropyrum pernix: 7 (assay at) [Jeon S.J.; Ishikawa 2003]
Temperature optimum in Aeropyrum pernix: 80 °C (assay at) [Jeon S.J.; Ishikawa 2003]
Oxidation stability in Aeropyrum pernix: oxidation by hydrogen peroxide converts the active site peroxidatic Cys-50 of ApTPx to a cysteine sulfenic acid derivative, followed by further oxidation to cysteine sulfinic and sulfonic acids [Nakamura 2008]
Crystal structure in Aeropyrum pernix: 2.3 A resolution, microbatch method at 18°C, using a crystallization robot, TERA [Mizohata 2005]; in complex with H2O2, hanging drop vapour diffusion method, at 20°C, using either acetate-containing or acetate-free reservoir conditions. The former consists of 0.1 M imidazole-HCl, pH 6.5, and 1 M sodium acetate, and the latter consists of 0.1 M HEPES-NaOH, pH 7.5, and 0.8 M potassium sodium tartrate [Nakamura 2009]; the C207S mutant protein is crystallized by the hanging-drop vapour-diffusion method using potassium sodium tartrate as the precipitant at 298 K. Diffraction data were collected and processed to 2.7 A resolution. The crystal belongs to space group P1, with unit-cell parameters a = 126.2, b = 126.3, c = 213.7 A, alpha = 80.4, beta = 80.3, gamma = 70.7° [Nakamura 2005]; oxidation by hydrogen peroxide converts the active site peroxidatic Cys-50 of ApTPx to a cysteine sulfenic acid derivative, followed by further oxidation to cysteine sulfinic and sulfonic acids. The crystal structure of the cysteine sulfenic acid derivative is refined to 1.77 A resolution [Nakamura 2008]
Cloning in Aeropyrum pernix: expression in Escherichia coli [Mizohata 2005, Nakamura 2005, Jeon S.J.; Ishikawa 2003]
Substrates and products in Arenicola marina: cumene hydroperoxide + reduced thioredoxin -> 2-phenylpropan-2-ol + oxidized thioredoxin + H2O [Loumaye 2008]; tert-butyl hydroperoxide + reduced dithiothreitol -> tert-butanol + oxidized dithiothreitol [Loumaye 2008]; H2O2 + reduced thioredoxin -> H2O + oxidized thioredoxin [Smeets 2008b]; enzyme reduces hydrogen peroxide and peroxynitrite with rate constants of 11000 and 2000 mM/s, respectively, at pH 7.4 and 25°C. Reduction of tert-butyl hydroperoxide is slower [Loumaye 2011]
Cofactors in Arenicola marina: thioredoxin [Loumaye 2008, Smeets 2008b]
Source tissue in Arenicola marina: body wall [Loumaye 2008]; gill [Loumaye 2008]; no activity is detected in muscles, coelomic fluid, and other internal structures [Loumaye 2008]
Variants in Arenicola marina: C183S (strongly reduced activity) [Loumaye 2008]; C45S (inactive) [Loumaye 2008, Loumaye 2011]; C45S (dimeric mutant) [Smeets 2008b]; C86S (rate constant of H2O2 reduction is similar to wild-type) [Loumaye 2011]
Subunits in Arenicola marina: homodimer (2 * 50000, SDS-PAGE, under atmospheric oxidations the protein appears as a small oxidized monomer and as a major oxidized dimer) [Loumaye 2008]; monomer (1 * 22000, SDS-PAGE, under atmospheric oxidations the protein appears as a small oxidized monomer and as a major oxidized dimer) [Loumaye 2008]; monomer (1 * 25000, SDS-PAGE, after reduction with 10 mM dithiothreitol the protein appears as a reduced monomer) [Loumaye 2008]; homodimer (mutant enzyme C45S, X-ray crystallography) [Smeets 2008b]
Molecular weight in Arenicola marina: 22000 Da (1 * 22000, SDS-PAGE, under atmospheric oxidations the protein appears as a small oxidized monomer and as a major oxidized dimer) [Loumaye 2008]; 25000 Da (1 * 25000, SDS-PAGE, after reduction with 10 mM dithiothreitol the protein appears as a reduced monomer) [Loumaye 2008]; 50000 Da (2 * 50000, SDS-PAGE, under atmospheric oxidations the protein appears as a small oxidized monomer and as a major oxidized dimer) [Loumaye 2008]
Crystal structure in Arenicola marina: mutant C45S is crystallized by hanging drop vapour diffusion method, at 18°C, in 0.1 M Bis-tris pH 5.5, 25% (w/v) PEG3350, 0.001 M dithiothreitol, and 0.02% (w/v) sodium azide [Smeets 2008b]
Cloning in Arenicola marina: expressed in Escherichia coli [Loumaye 2008]
Purification in Arenicola marina: Ni2+ column chromatography [Loumaye 2008]
Substrates and products in Vibrio vulnificus: H2O2 + NADPH + H+ -> 2 H2O + 2 NADP+ (isoform Prx2 is able to reduce H2O2 in vitro in the presence of thioredoxin A/thioredoxin reductase as electron donors) [Bang 2012]; H2O2 + reduced thioredoxin A -> 2 H2O + oxidized thioredoxin A [Bang 2012]; alkyl hydroperoxidase subunit F is not able to reduce oxidized isoform Prx2 to reactivate its peroxidase activity [Bang 2012]
Inhibitors (-) in Vibrio vulnificus: H2O2 (1 mM H2O2 overoxidizes isoform Prx2 at the peroxidatic cysteine and results in the loss of the peroxidase activity) [Bang 2012]; isoform Prx1 is not overoxidized by H2O2 [Bang 2012]
KM in Vibrio vulnificus: 0.0011 mM for H2O2 (pH 7.0, 25°C) [Bang 2012]; 0.0079 mM for reduced thioredoxin A (pH 7.0, 25°C) [Bang 2012]; 0.0087 mM for reduced thioredoxin A (pH 7.0, 25°C) [Bang 2012]; 0.0326 mM for H2O2 (pH 7.0, 25°C) [Bang 2012]
kcat in Vibrio vulnificus: 0.098 s-1 for reduced thioredoxin A (pH 7.0, 25°C) [Bang 2012]; 2.9 s-1 for reduced thioredoxin A (pH 7.0, 25°C) [Bang 2012]
kcat/KM in Vibrio vulnificus: 12 mM-1 s-1 for reduced thioredoxin A (pH 7.0, 25°C) [Bang 2012]; 88 mM-1 s-1 for H2O2 (pH 7.0, 25°C) [Bang 2012]; 330 mM-1 s-1 for reduced thioredoxin A (pH 7.0, 25°C) [Bang 2012]
Function in Vibrio vulnificus: physiological function (isoform Prx2 effectively scavenges low levels of peroxides because of its high affinity to H2O2, whereas Prx1 quickly degrades higher levels of peroxides because of its high turnover rate and more efficient reactivation) [Bang 2012]
Expression in Vibrio vulnificus: isoform Prx1 is occasionally expressed only in cells exposed to high levels of H2O2 [Bang 2012]; isoform Prx2 is induced by trace amounts of H2O2 and thereby residential in cells grown aerobically [Bang 2012]
Source tissue in Vibrio vulnificus: isoform Prx1 is occasionally expressed only in cells exposed to high levels of H2O2 [Bang 2012]
Variants in Vibrio vulnificus: C171S (complete loss of activity) [Bang 2012]; C50S (complete loss of activity) [Bang 2012]
Subunits in Vibrio vulnificus: x * 22168, calculated [Bang 2012]
Molecular weight in Vibrio vulnificus: 22168 Da (x * 22168, calculated) [Bang 2012]
pI in Vibrio vulnificus: 4.9 (calculated) [Bang 2012]
Inhibitors (-) in Penaeus japonicus: peptidoglycan (downregulates Prx expression in lymphoid tissue and heart, but not in hemocytes) [Bacano Maningas 2008]
Function in Penaeus japonicus: physiological function (dsRNA suppression of isoform Prx IV expression increases anti-white spot syndrome virus replication in shrimp, whereas recombinant Prx IV injection into shrimp decreases anti-white spot syndrome virus replication) [Chen 2013]
Source tissue in Penaeus japonicus: heart [Bacano Maningas 2008, Chen 2013]; hemocyte [Bacano Maningas 2008]; lymphoid tissue [Bacano Maningas 2008]; gill (upregulation after anti-white spot syndrome virus challenge) [Chen 2013]; gonad (upregulation after anti-white spot syndrome virus challenge) [Chen 2013]; hemocyte (upregulation after anti-white spot syndrome virus challenge) [Chen 2013]; hepatopancreas [Chen 2013]; intestine [Chen 2013]; ovary [Chen 2013]; spermary [Chen 2013]; stomach [Chen 2013]
Subunits in Penaeus japonicus: x * 27500, calculated, x * 28000, SDS-PAGE [Chen 2013]
Molecular weight in Penaeus japonicus: 27500 Da (x * 27500, calculated, x * 28000, SDS-PAGE) [Chen 2013]; 28000 Da (x * 27500, calculated, x * 28000, SDS-PAGE) [Chen 2013]
pI in Penaeus japonicus: 5.18 (isoelectric focusing) [Bacano Maningas 2008]; 5.6 (calculated) [Chen 2013]
Cloning in Penaeus japonicus: expression of mature enzyme in Escherichia coli [Chen 2013]
Natural substrates and products in Mus musculus: the enzyme is essential for sustaining life span of erythrocytes in mice by protecting them from oxidative stress [Lee 2003]; Prx I has at least two distinct roles: as an antioxidant enzyme and as a regulator of p38 MAPK [Conway 2006]
Substrates and products in Mus musculus: H2O2 + reduced thioredoxin -> H2O + oxidized thioredoxin [Yang 2007]
Cofactors in Mus musculus: thioredoxin [Yang 2007]
Localisation in Mus musculus: mitochondrion [Yang 2007]; cytoplasm [Manandhar 2009]; mitochondrion (after spermiation, PRDX2 localization becomes confined to the mitochondrial sheath of the sperm tail midpiece) [Manandhar 2009]; vesicle (residual body) [Manandhar 2009]
Source tissue in Mus musculus: erythrocyte [Lee 2003]; J774A.1 cell [Conway 2006]; liver [Yang 2007]; seminiferous tubule [Manandhar 2009]; spermatid [Manandhar 2009]; spermatocyte [Manandhar 2009]
Molecular weight in Mus musculus: 20000 Da (SDS-PAGE) [Manandhar 2009]
Cloning in Mus musculus: expressed in K-562 cells and CD34+ cells [Yang 2007]
Substrates and products in Saccharomyces cerevisiae: cPrx I and cPrx II function both as peroxidases and as molecular chaperones. The peroxidase function predominates in the lower molecular weight forms, whereas the chaperone function predominates in the higher molecular weight complexes. Oxidative stress and heat shock exposure of yeasts cause the protein structures of cPrxl and cPrx II to shift from low MW species to high molecular weight complexes. This triggers a peroxidase-to-chaperone functional switch [Jang 2004]; H2O2 + reduced thioredoxin -> H2O + oxidized thioredoxin [Trotter 2008, Trujillo 2008]; H2O2 + tryparedoxin -> H2O + oxidized tryparedoxin [Trujillo 2008]; peroxynitrite + paredoxin -> ? [Trujillo 2008]; tert-butyl hydroperoxide + peroxynitrite -> ? [Trujillo 2008]
Cofactors in Saccharomyces cerevisiae: thioredoxin [Trotter 2008, Trujillo 2008]
Inhibitors (-) in Saccharomyces cerevisiae: insensitive to hygromycin, paromomycin, and cycloheximide [Trotter 2008]
Function in Saccharomyces cerevisiae: physiological function (the stress-inducible peroxidase TSA2 underlies a conditionally beneficial chromosomal duplication) [Linder 2017]
Expression in Saccharomyces cerevisiae: up-regulated (stress-inducible enzyme) [Linder 2017]
Localisation in Saccharomyces cerevisiae: cytosol [Jang 2004]; ribosome [Trotter 2008]; cytoplasm [Linder 2017]
Variants in Saccharomyces cerevisiae: C47S (the Cys47 residue of Tsa1 is not required for chaperone activity but is essential for peroxidase activity) [Trotter 2008]
Subunits in Saccharomyces cerevisiae: recombinant cPrx I produces in Escherichia coli forms differently sized high molecular weight protein structures. cPrx I and cPrx II function both as peroxidases and as molecular chaperones. The peroxidase function predominates in the lower molecular weight forms, whereas the chaperone function predominates in the higher molecular weight complexes. Oxidative stress and heat shock exposure of yeasts cause the protein structures of cPrxl and cPrx II to shift from low MW species to high molecular weight complexes. This triggers a peroxidase-to-chaperone functional switch [Jang 2004]
Cloning in Saccharomyces cerevisiae: expression in Escherichia coli [Jang 2004]

Enzyme: EC 1.11.1.24: thioredoxin-dependent peroxiredoxin.
Protein in Seriola lalandi: PRDX (B9USM4) [Loo 2010]
Names used in Seriola lalandi: 2-Cys peroxiredoxin 4 [Loo 2010]; peroxiredoxin 4 [Loo 2010]; Prx 4 [Loo 2010]; typical 2-Cys Prx [Loo 2010]
Protein in Xylella fastidiosa: XF_0961 (Q9PER7) (gene prxq or bcp) [Horta 2010]
Names used in Xylella fastidiosa: bacterioferritin comigratory protein [Horta 2010]; BCP [Horta 2010]; peroxiredoxin PrxQ belongs to the subdivision of the bacterioferritin comigratory protein family of bacterial peroxiredoxins [Horta 2010]; PrxQ [Horta 2010]
Protein in Trichoderma reesei: TRIREDRAFT_47136 (G0RHF8) [Adriani 2021]
Names used in Trichoderma reesei: GPX [Adriani 2021]; thioredoxin peroxidase [Adriani 2021]; TRIREDRAFT_47136 [Adriani 2021]
Protein in Brassica napus: Q9FUC5 [Aran 2008]; Q8GZT7 [Kim 2012]
Names used in Brassica napus: 2-Cys peroxiredoxin [Aran 2008]; 2-Cys Prx [Aran 2008]; CIC-Prx [Kim 2012]
Protein in Aeropyrum pernix: studied in [Mizohata 2005]; APE_2278 (Q9Y9L0) [Nakamura 2009, Nakamura 2005, Jeon S.J.; Ishikawa 2003, Nakamura 2008]
Names used in Aeropyrum pernix: Prx [Nakamura 2009]; APE2278 [Jeon S.J.; Ishikawa 2003]; ApTPx [Jeon S.J.; Ishikawa 2003, Nakamura 2008]
Protein in Arenicola marina: Prdx6 (Q1AN22) [Loumaye 2008, Smeets 2008b]; Prdx6 (Q1AN22) (isoform peroxiredoxin 6) [Loumaye 2011]
Names used in Arenicola marina: peroxiredoxin 6 [Loumaye 2008, Smeets 2008b, Loumaye 2011]; Prdx6 (classified as a 2-Cys PRDX) [Loumaye 2008]; Prdx6 (PRDX6 is a typical 2-Cys PRDX that functions more like a cytoprotective antioxidant enzyme or a modulator of peroxide-dependent cell signaling rather than a molecular chaperone) [Smeets 2008b]
Protein in Vibrio vulnificus: A0A087JKY6, A0A1W6MAW2 [Bang 2012]
Names used in Vibrio vulnificus: Prx1 [Bang 2012]; Prx2 [Bang 2012]; TsaA [Bang 2012]
Protein in Penaeus japonicus: prx (A8R072) (kuruma shrimp) [Bacano Maningas 2008]; prx (A8R072) [Chen 2013]
Names used in Penaeus japonicus: 25 kDa thiol-specific oxidant (formerly) [Bacano Maningas 2008]; Prx (Prx from Penaeus japonicus belongs to the 2-Cys peroxiredoxin subgroup) [Bacano Maningas 2008]; TSA (formerly) [Bacano Maningas 2008]; TSA thioredoxin peroxidase Tpx (formerly) [Bacano Maningas 2008]; peroxiredoxin IV [Chen 2013]
Protein in Mus musculus: studied in [Lee 2003, Conway 2006, Yang 2007, Manandhar 2009]
Names used in Mus musculus: peroxiredoxin II [Lee 2003]; peroxiredoxin I [Conway 2006]; Prx I [Conway 2006]; peroxiredoxin III [Yang 2007]; PRDX III [Yang 2007]; peroxiredoxin 2 [Manandhar 2009]; PRDX2 [Manandhar 2009]
Protein in Saccharomyces cerevisiae: studied in [Jang 2004, Trotter 2008, Trujillo 2008]; TSA2 (Q04120) [Linder 2017]
Names used in Saccharomyces cerevisiae: cPrx I [Jang 2004]; cPrx II [Jang 2004]; Prx [Jang 2004]; Tsa1 (has dual activities as a peroxidase and as a molecular chaperone, Tsa1 functions predominantly as an antioxidant in protecting both the cytosol and actively translating ribosomes against endogenous reactive oxygen species, but shifts towards its chaperone function in response to oxidative stress conditions) [Trotter 2008]; TPx I (isozyme) [Trujillo 2008]; TPx II (isozyme) [Trujillo 2008]; thioredoxin peroxidase TSA2 [Linder 2017]

References:
[Lee 2003] Lee, T.H.; Kim, S.U.; Yu, S.L.; Kim, S.H.; Park do, S.; Moon, H.B.; Dho, S.H.; Kwon, K.S.; Kwon, H.J.; Han, Y.H.; Jeong, S.; Kang, S.W.; Shin, H.S.; Lee, K.K.; Rhee, S.G.; Yu, D.Y. Peroxiredoxin II is essential for sustaining life span of erythrocytes in mice (2003), Blood, 101, 5033-5038.
[Jang 2004] Jang, H.H.; Lee, K.O.; Chi, Y.H.; Jung, B.G.; Park, S.K.; Park, J.H.; Lee, J.R.; Lee, S.S.; Moon, J.C.; Yun, J.W.; Choi, Y.O.; Kim, W.Y.; Kang, J.S.; Cheong, G.W.; Yun, D.J.; Rhee, S.G.; Cho, M.J.; Lee, S.Y. Two enzymes in one: Two yeast peroxiredoxins display oxidative stress-dependent switching from a peroxidase to a molecular chaperone function (2004), Cell, 117, 625-635.
[Conway 2006] Conway, J.P.; Kinter, M. Dual role of peroxiredoxin I in macrophage-derived foam cells (2006), J. Biol. Chem., 281, 27991-28001.
[Mizohata 2005] Mizohata, E.; Sakai, H.; Fusatomi, E.; Terada, T.; Murayama, K.; Shirouzu, M.; Yokoyama, S. Crystal structure of an archaeal peroxiredoxin from the aerobic hyperthermophilic crenarchaeon Aeropyrum pernix K1 (2005), J. Mol. Biol., 354, 317-329.
[Yang 2007] Yang, H.Y.; Jeong, D.K.; Kim, S.H.; Chung, K.J.; Cho, E.J.; Yang, U.; Lee, S.R.; Lee, T.H. The role of peroxiredoxin III on late stage of proerythrocyte differentiation (2007), Biochem. Biophys. Res. Commun., 359, 1030-1036.
[Trotter 2008] Trotter, E.W.; Rand, J.D.; Vickerstaff, J.; Grant, C.M. The yeast Tsa1 peroxiredoxin is a ribosome-associated antioxidant (2008), Biochem. J., 412, 73-80.
[Bacano Maningas 2008] Bacano Maningas, M.B.; Koyama, T.; Kondo, H.; Hirono, I.; Aoki, T. A peroxiredoxin from kuruma shrimp, Marsupenaeus japonicus, inhibited by peptidoglycan (2008), Dev. Comp. Immunol., 32, 198-203.
[Aran 2008] Aran, M.; Caporaletti, D.; Senn, A.M.; Tellez de Inon, M.T.; Girotti, M.R.; Llera, A.S.; Wolosiuk, R.A. ATP-dependent modulation and autophosphorylation of rapeseed 2-Cys peroxiredoxin (2008), FEBS J., 275, 1450-1463.
[Loumaye 2008] Loumaye, E.; Andersen, A.C.; Clippe, A.; Degand, H.; Dubuisson, M.; Zal, F.; Morsomme, P.; Rees, J.F.; Knoops, B. Cloning and characterization of Arenicola marina peroxiredoxin 6, an annelid two-cysteine peroxiredoxin highly homologous to mammalian one-cysteine peroxiredoxins (2008), Free Radic. Biol. Med., 45, 482-493.
[Smeets 2008b] Smeets, A.; Loumaye, E.; Clippe, A.; Rees, J.F.; Knoops, B.; Declercq, J.P. The crystal structure of the C45S mutant of annelid Arenicola marina peroxiredoxin 6 supports its assignment to the mechanistically typical 2-Cys subfamily without any formation of toroid-shaped decamers (2008), Protein Sci., 17, 700-710.
[Manandhar 2009] Manandhar, G.; Miranda-Vizuete, A.; Pedrajas, J.R.; Krause, W.J.; Zimmerman, S.; Sutovsky, M.; Sutovsky, P. Peroxiredoxin 2 and peroxidase enzymatic activity of mammalian spermatozoa (2009), Biol. Reprod., 80, 1168-1177.
[Nakamura 2009] Nakamura, T.; Kado, Y.; Yamaguchi, T.; Matsumura, H.; Ishikawa, K.; Inoue, T. Crystal structure of peroxiredoxin from Aeropyrum pernix K1 complexed with its substrate, hydrogen peroxide (2009), J. Biochem., 147, 109-115.
[Trujillo 2008] Trujillo, M.; Ferrer-Sueta, G.; Radi, R. Kinetic studies on peroxynitrite reduction by peroxiredoxins (2008), Methods Enzymol., 441, 173-196.
[Loo 2010] Loo, G.H.; Schuller, K.A. Cloning and functional characterization of a peroxiredoxin 4 from yellowtail kingfish (Seriola lalandi) (2010), Comp. Biochem. Physiol. B, 156, 244-253.
[Horta 2010] Horta, B.B.; de Oliveira, M.A.; Discola, K.F.; Cussiol, J.R.; Netto, L.E. Structural and biochemical characterization of peroxiredoxin Qbeta from Xylella fastidiosa: catalytic mechanism and high reactivity (2010), J. Biol. Chem., 285, 16051-16065.
[Loumaye 2011] Loumaye, E.; Ferrer-Sueta, G.; Alvarez, B.; Rees, J.F.; Clippe, A.; Knoops, B.; Radi, R.; Trujillo, M. Kinetic studies of peroxiredoxin 6 from Arenicola marina: rapid oxidation by hydrogen peroxide and peroxynitrite but lack of reduction by hydrogen sulfide (2011), Arch. Biochem. Biophys., 514, 1-7.
[Chen 2013] Chen, X.W.; Kang, L.H.; Ding, D.; Liu, Q.; Wang, J.X.; Kang, C.J. Characterization of a 2-Cys peroxiredoxin IV in Marsupenaeus japonicus (kuruma shrimp) and its role in the anti-viral immunity (2013), Fish Shellfish Immunol., 35, 1848-1857.
[Bang 2012] Bang, Y.J.; Oh, M.H.; Choi, S.H. Distinct characteristics of two 2-Cys peroxiredoxins of Vibrio vulnificus suggesting differential roles in detoxifying oxidative stress (2012), J. Biol. Chem., 287, 42516-42524.
[Kim 2012] Kim, S.Y.; Jung, Y.J.; Shin, M.R.; Park, J.H.; Nawkar, G.M.; Maibam, P.; Lee, E.S.; Kim, K.S.; Paeng, S.K.; Kim, W.Y.; Lee, K.O.; Yun, D.J.; Kang, C.H.; Lee, S.Y. Molecular and functional properties of three different peroxiredoxin isotypes in Chinese cabbage (2012), Mol. Cells, 33, 27-33.
[Nakamura 2005] Nakamura, T.; Matsumura, H.; Inoue, T.; Kai, Y.; Uegaki, K.; Hagihara, Y.; Ataka, M.; Ishikawa, K. Crystallization and preliminary X-ray diffraction analysis of thioredoxin peroxidase from the aerobic hyperthermophilic archaeon Aeropyrum pernix K1 (2005), Acta Crystallogr. Sect. F, 61, 323-325.
[Jeon S.J.; Ishikawa 2003] Jeon S.J.; Ishikawa, K. Characterization of novel hexadecameric thioredoxin peroxidase from Aeropyrum pernix K1 (2003), J. Biol. Chem., 278, 24174-24180.
[Nakamura 2008] Nakamura, T.; Yamamoto, T.; Abe, M.; Matsumura, H.; Hagihara, Y.; Goto, T.; Yamaguchi, T.; Inoue, T. Oxidation of archaeal peroxiredoxin involves a hypervalent sulfur intermediate (2008), Proc. Natl. Acad. Sci. USA, 105, 6238-6242.
[Linder 2017] Linder, R.; Greco, J.; Seidl, F.; Matsui, T.; Ehrenreich, I. The stress-inducible peroxidase TSA2 underlies a conditionally beneficial chromosomal duplication in Saccharomyces cerevisiae (2017), G3 (Bethesda), 7, 3177-3184 .
[Adriani 2021] Adriani, P.P.; de Paiva, F.C.R.; de Oliveira, G.S.; Leite, A.C.; Sanches, A.S.; Lopes, A.R.; Dias, M.V.B.; Chambergo, F.S. Structural and functional characterization of the glutathione peroxidase-like thioredoxin peroxidase from the fungus Trichoderma reesei (2021), Int. J. Biol. Macromol., 167, 93-100 .